MNXR162264: Phospholipase D (18:0/14:0) (phosphatidylethanolamine)

Reaction: 1-octadecanoyl-2-tetradecanoyl-sn-glycerol-3-phosphate + ethanolamine = Phosphatidylethanolamine(18:0/14:0) + H2O
Not balanced or not checked.
Compounds:
- 1-octadecanoyl-2-tetradecanoyl-sn-glycerol-3-phosphate (MNXM1093544; biggM:pa180140)
- ethanolamine (MNXM218; chebi:57603), C2H8NO, charge 1, SMILES [NH3+]CCO
- Phosphatidylethanolamine(18:0/14:0) (MNXM1093866; biggM:pe180140)
- H2O (WATER; mnx:WATER), H2O, charge 0, SMILES [H]O[H]

The same reaction in each source database:
- BiGG PLDPE_STC_MYRS_c (Phospholipase D (18:0/14:0) (phosphatidylethanolamine)): Ethanolamine + H+ + 1-octadecanoyl-2-tetradecanoyl-sn-glycerol-3-phosphate = H2O H2O + Phosphatidylethanolamine(18:0/14:0)
